A human signalling or metabolic network element (an asterisk marks a variant)

## Definition
TAX -| MYC => TERT

## Steps
Step 1: TAX (tax) inhibits MYC.
Step 2: MYC induces expression of TERT.

## Perturbants
  K21857 (TAX)  tax; HTLV protein Tax-1

## Genes
  MYC; MYC proto-oncogene, bHLH transcription factor (GeneID 4609)
  TERT; telomerase reverse transcriptase (GeneID 7015)

This network is HTLV-1 Tax to c-myc-mediated transcription.
KEGG network element N00512, Homo sapiens
Type: Pathogen

## Network maps
  Human T-cell leukemia virus 1 (HTLV-1) (nt06160)

## Pathways
  Human T-cell leukemia virus 1 infection (hsa05166)

## Diseases
  Adult T-cell leukemia (H00009)

## References
  Gabet AS et al. Inactivation of hTERT transcription by Tax. Oncogene 22:3734-41 (2003) PMID:12802280
